# Sodium/glucose cotransporter 2 (gene SLC5A2, UniProt P31639, HMDBP03274, locus 16p11.2); also called Low affinity sodium-glucose cotransporter, Na(+)/glucose cotransporter 2, Solute carrier family 5 member 2

Organism: Homo sapiens
Location: Membrane; Multi-pass membrane protein
General function: Involved in transporter activity
Specific function: Sodium-dependent glucose transporter. Has a Na(+) to glucose coupling ratio of 1:1. Efficient substrate transport in mammalian kidney is provided by the concerted action of a low affinity high capacity and a high affinity low capacity Na(+)/glucose cotransporter arranged in series along kidney proximal tubules.
Domains: SSF (PF00474)

## Associated metabolites
Sodium

## Gene Ontology
Biological process: carbohydrate metabolic process
Cellular component: integral to membrane; plasma membrane; brush border membrane
Component: membrane; cell part
Function: transporter activity
Molecular function: low-affinity glucose:sodium symporter activity
Process: transmembrane transport; transport; establishment of localization

## References
PMID 1415574, PMID 14614622